Category: Laminin, Basement Membrane
Organism: Homo sapiens
Source: Matrisome, subsubclass

Members (36):
C9J296, C9JMJ0, E5RFD7, E5RFQ2, E5RHF3, E5RK79, E7EPA6, E9PCS6, F5H520, G3XAI2, H0Y351, H0YAP9, H0YAQ5, H7BY04, H7C5J6, K7EIP4, K7EMU9, K7EPP3, K7EQ42, K7ERM0, LAMA1, LAMA2, LAMA3, LAMA4, LAMA5, LAMB1, LAMB2, LAMB3, LAMB4, LAMC1, LAMC2, LAMC3, Q5THA1, Q6LET9, R4GNC7, X1WI29